The Prominin (Prominin) Family (TC 9.B.411)
===========================================

Transporter Classification Database family. Class 9: Incompletely Characterized Transport Systems; subclass 9.B: Putative transport proteins.

The Prominin (Prominin) Family Prominins may play a role in cell differentiation, proliferation and apoptosis. They bind cholesterol in cholesterol-containing plasma membrane microdomains and may play a role in the organization of the apical plasma membrane in epithelial cells. During early retinal development they act as key regulators of disk morphogenesis (Zacchigna et al. 2009). They are involved in regulation of MAPK and Akt signaling pathways. In neuroblastoma cells, they suppress cell differentiation such as neurite outgrowth in a RET-dependent manner. Prominins control ciliary length throughout the animal kingdom as demonstrated using human prominin-1 and zebrafish prominin-3. Homologs may be restricted to animals.